Relations of Homo sapiens SNRPGP10 in Comparative Toxicogenomics Database, through Pathway Commons
Gene-to-gene relations here were derived automatically, often by joining two papers through a shared chemical. They need not mean that one gene acts on the other.

SNRPGP10 has its expression controlled by INS [PMID 28628672].
SNRPGP10 is affected by 3-isobutyl-1-methyl-7H-xanthine [PMID 28628672]; 4,4'-sulfonyldiphenol [PMID 28628672]; aristolochic acid A [PMID 33212167]; dexamethasone [PMID 28628672]; indometacin [PMID 28628672]; sodium arsenite [PMID 34032870].